MNXR121086: reaction in the MetaNetX namespace

Reaction: NADH (MNXM10) + H(+) (MNXM1) + 2-hydroxy-2-methylbutyric acid (MNXM35116) = 2-hydroxy-2-methyl-butanal (MNXM164130) + NAD(+) (MNXM8) + H2O (WATER)
Mass and charge balanced.
Compounds:
- NADH (MNXM10; chebi:57945), C21H27N7O14P2, charge -2, SMILES NC(=O)C1=CN([C@@H]2O[C@H](COP(=O)([O-])OP(=O)([O-])OC[C@H]3O[C@@H](N4C=NC5=C4N=CN=C5N)[C@H](O)[C@@H]3O)[C@@H](O)[C@H]2O)C=CC1
- H(+) (MNXM1; mnx:PROTON), H, charge 1, SMILES [H+]
- 2-hydroxy-2-methylbutyric acid (MNXM35116; chebi:68454), C5H10O3, charge 0, SMILES CCC(C)(O)C(=O)O
- 2-hydroxy-2-methyl-butanal (MNXM164130; metacycM:CPD-19089), C5H10O2, charge 0, SMILES CCC(C)(O)C=O
- NAD(+) (MNXM8; chebi:57540), C21H26N7O14P2, charge -1, SMILES NC(=O)C1=CC=C[N+]([C@@H]2O[C@H](COP(=O)([O-])OP(=O)([O-])OC[C@H]3O[C@@H](N4C=NC5=C4N=CN=C5N)[C@H](O)[C@@H]3O)[C@@H](O)[C@H]2O)=C1
- H2O (WATER; mnx:WATER), H2O, charge 0, SMILES [H]O[H]
EC numbers: 1.2.1

The same reaction in each source database:
- MetaCyc RXN-17673: 2-hydroxy-2-methyl-butanal + H2O + NAD+ = 2-hydroxy-2-methylbutanoate + NADH + 2 H+
- ModelSEED rxn47733: H2O + NAD + 2-hydroxy-2-methyl-butanal = NADH + 2 H+ + 2-hydroxy-2-methylbutanoate
